One subsystem of Moore2023 - Gloeocapsopsis dulcis model  (BioModels MODEL2303050001), a genome-scale metabolic model of Gloeocapsopsis dulcis: 50 reactions.
The model assigns no subsystems; reactions are grouped by the KEGG pathway of their KEGG reaction, so a group may be only a fragment of its pathway.

- 2 5-Aminolevulinate => 2 H2O + H+ + Porphobilinogen in the cytosol. 5-aminolevulinate hydro-lyase (adding 5-aminolevulinate and cyclizing; porphobilinogen-forming) (EC 4.2.1.24), no gene assigned. Rhea 24067; KEGG R00036; MetaNetX MNXR103095.
- H2O + 4 Porphobilinogen => 4 NH3 + Hydroxymethylbilane in the cytosol. porphobilinogen:(4-[2-carboxyethyl]-3-[carboxymethyl]pyrrol-2-yl)methyltransferase (hydrolysing) (EC 2.5.1.61, 4.3.1.8), no gene assigned. Rhea 13188, 13186; KEGG R00084; MetaNetX MNXR100658.
- Hydroxymethylbilane <=> H2O + UroporphyrinogenIII in the cytosol. Hydroxymethylbilane hydro-lyase(cyclizing) (EC 4.2.1.75), no gene assigned. Rhea 18968; KEGG R03165; MetaNetX MNXR105139.
- 4 H+ + UroporphyrinogenIII => 4 CO2 + CoproporphyrinogenIII in the cytosol. Uroporphyrinogen-III carboxy-lyase (EC 4.1.1.37), no gene assigned. Rhea 19866, 19868; KEGG R03197; MetaNetX MNXR105140.
- O2 + 2 H+ + CoproporphyrinogenIII => 2 H2O + 2 CO2 + ProtoporphyrinogenIX in the cytosol. Coproporphyrinogen:oxygen oxidoreductase(decarboxylating) (EC 1.3.3.3), no gene assigned. Rhea 18260, 18258; KEGG R03220; MetaNetX MNXR96880.
- 2 ProtoporphyrinogenIX + 3 O2 => 2 Protoporphyrin + 6 H2O in the cytosol. Protoporphyrinogen-IX:oxygen oxidoreductase (EC 1.3.3.4), no gene assigned. Rhea 25579; KEGG R03222; MetaNetX MNXR103128, MNXR103132.
- Protoporphyrin + Fe2+ <=> Heme + 2 H+ in the cytosol. protoheme ferro-lyase (protoporphyrin-forming) (EC 4.99.1.1), no gene assigned. Rhea 22587, 22586; KEGG R00310; MetaNetX MNXR138966, MNXR99471.
- H2O + Heme + Farnesyldiphosphate => PPi + H+ + hemeO in the cytosol. protoheme IX farnesyltransferase (EC 2.5.1.-), no gene assigned. Rhea 28073, 28071; KEGG R07411; MetaNetX MNXR142130, MNXR139535.
- H2O + ATP + Mg + Protoporphyrin => ADP + Phosphate + 3 H+ + Mg-protoporphyrin IX in the cytosol. Magnesium-protoporphyrin IX chelatase (EC 6.6.1.1), no gene assigned. Rhea 13962, 13964; KEGG R03877; MetaNetX MNXR101721.
- S-Adenosyl-L-methionine + Mg-protoporphyrin IX <=> S-Adenosyl-homocysteine + Mg-Protoporphyrin IX 13-monomethyl ester in the cytosol. S-adenosyl-L-methionine:magnesium-protoporphyrin-IX O-methyltransferase (EC 2.1.1.11), no gene assigned. Rhea 17812, 17810; KEGG R04237; MetaNetX MNXR101728.
- S-Adenosyl-L-methionine + Cobalt-precorrin 6B <=> S-Adenosyl-homocysteine + H+ + Cobalt-precorrin 7 in the cytosol. rxn07588 (EC 2.1.1.132, 2.1.1.-), no gene assigned. KEGG R07774; MetaNetX MNXR111359, MNXR96838.
- S-Adenosyl-L-methionine + Cobalt-precorrin 3 <=> S-Adenosyl-homocysteine + Cobalt-precorrin 4 in the cytosol. precorrin-3B C17-methyltransferase (EC 2.1.1.131), no gene assigned. Rhea 26276, 26274; KEGG R05809; MetaNetX MNXR96833.
- S-Adenosyl-L-methionine + Cobalt-precorrin 4 <=> S-Adenosyl-homocysteine + H+ + Cobalt-precorrin 5 in the cytosol. cobalt-precorrin-4 methyltransferase (EC 2.1.1.133), no gene assigned. Rhea 26280; KEGG R05810; MetaNetX MNXR96834, MNXR96864.
- S-Adenosyl-L-methionine + Cobalt-precorrin 5B <=> S-Adenosyl-homocysteine + H+ + Cobalt-precorrin 6 in the cytosol. S-adenosyl-L-methionine:cobalt-precorrin-5B (C1)-methyltransferase (EC 2.1.1.195), no gene assigned. Rhea 26286, 26288; KEGG R07773; MetaNetX MNXR96835, MNXR122471.
- S-Adenosyl-L-methionine + Cobalt-precorrin 2 <=> S-Adenosyl-homocysteine + H+ + Cobalt-factor III in the cytosol. S-adenosyl-L-methionine:cobalt-factor-II C20-methyltransferase (EC 2.1.1.151), no gene assigned. Rhea 18000; KEGG R05808; MetaNetX MNXR137899, MNXR109852.
- NADPH + H+ + Cobalt-precorrin 6 <=> NADP + Cobalt-precorrin 6B in the cytosol. precorrin-6A reductase (EC 1.3.1.54), no gene assigned. Rhea 15628; KEGG R05812; MetaNetX MNXR96837, MNXR109853.
- H2O + Cobalt-precorrin 5 <=> Acetaldehyde + Cobalt-precorrin 5B in the cytosol. cobalt-precorrin 5A acylhydrolase (EC 3.7.1.12), no gene assigned. Rhea 26284; KEGG R07772; MetaNetX MNXR135638, MNXR96836.
- S-Adenosyl-L-methionine + Cobalt-precorrin 7 => S-Adenosyl-homocysteine + H+ + Cobalt-precorrin 8 in the cytosol. S-adenosyl-L-methionine:cobalt-precorrin-7 C5-methyltransferase (EC 2.1.1.289), no gene assigned. KEGG R07775.
- 2 H+ + Cobalt-precorrin 8 <=> Cobyrinate in the cytosol. precorrin-8X methylmutase (EC 5.4.99.60, 5.4.1.2), no gene assigned. Rhea 16212; KEGG R05814; MetaNetX MNXR96840, MNXR134595.
- 2 H2O + 2 ATP + 2 L-Glutamine + Cobyrinate => 2 ADP + 2 Phosphate + 2 L-Glutamate + 2 H+ + Cob(II)yrinate diamide in the cytosol. cobyrinate:L-glutamine amido-ligase (ADP-forming) (EC 6.3.5.11), no gene assigned. Rhea 26290, 26292; KEGG R05815; MetaNetX MNXR135441, MNXR109854.
- ATP + L-Glutamate + tRNA-Glu => PPi + AMP + H+ + L-Glutamyl-tRNA-Glu in the cytosol. L-Glutamate:tRNA(Glu) ligase (AMP-forming) (EC 6.1.1.24, 6.1.1.17), no gene assigned. Rhea 18400, 23541; KEGG R05578; MetaNetX MNXR100295.
- NADPH + H+ + L-Glutamyl-tRNA-Glu <=> NADP + L-Glutamate1-semialdehyde + tRNA-Glu in the cytosol. L-glutamate-semialdehyde: NADP+ oxidoreductase(L-glutamyl-tRNA(Glu)-forming) (EC 1.2.1.70), no gene assigned. Rhea 12346, 12347; KEGG R04109; MetaNetX MNXR100294.
- 5-Aminolevulinate <=> L-Glutamate1-semialdehyde in the cytosol. (S)-4-Amino-5-oxopentanoate 4,5-aminomutase (EC 5.4.3.8), no gene assigned. Rhea 14266, 14268; KEGG R02272; MetaNetX MNXR99850.
- S-Adenosyl-L-methionine + Cobalt-precorrin 7 => CO2 + S-Adenosyl-homocysteine + Cobalt-precorrin 8 in the cytosol. S-adenosyl-L-methionine:precorrin-7 C15-methyltransferase (C-12-decarboxylating) (EC 2.1.1.196), no gene assigned. Rhea 34594; KEGG R07775; MetaNetX MNXR96839, MNXR111360.
- NADPH + O2 + H+ + Mg-Protoporphyrin IX 13-monomethyl ester => H2O + NADP + 13(1)-Hydroxy-Mg-protoporphyrin IX 13-monomethyl ester in the cytosol. magnesium-protoporphyrin-IX 13-monomethyl ester,NADPH:oxygen oxidoreductase (hydroxylating) (EC 1.14.13.81), no gene assigned. Rhea 24275, 24273; KEGG R06265; MetaNetX MNXR134602, MNXR101723.
- NADPH + O2 + H+ + 13(1)-Hydroxy-Mg-protoporphyrin IX 13-monomethyl ester => 2 H2O + NADP + 13(1)-Oxo-Mg-protoporphyrin IX 13-monomethyl ester in the cytosol. magnesium-protoporphyrin-IX 13-monomethyl ester,NADPH:oxygen oxidoreductase (hydroxylating) (EC 1.14.13.81), no gene assigned. Rhea 20544, 20542; KEGG R06266; MetaNetX MNXR134603, MNXR101719.
- NADPH + O2 + 13(1)-Oxo-Mg-protoporphyrin IX 13-monomethyl ester => 2 H2O + NADP + Divinylprotochlorophyllide in the cytosol. magnesium-protoporphyrin-IX 13-monomethyl ester,NADPH:oxygen oxidoreductase (hydroxylating) (EC 1.14.13.81), no gene assigned. Rhea 16754, 16756; KEGG R06267; MetaNetX MNXR142085, MNXR101720.
- NADP + Divinyl chlorophyllide a <=> NADPH + H+ + Divinylprotochlorophyllide in the cytosol. chlorophyllide-a:NADP+ 7,8-oxidoreductase (EC 1.3.1.33), no gene assigned. KEGG R06286; MetaNetX MNXR121794.
- NADPH + H+ + Divinylprotochlorophyllide <=> NADP + Protochlorophyllide in the cytosol. chlorophyllide-a:NADP+ oxidoreductase (EC 1.3.1.75), no gene assigned. KEGG R06896; MetaNetX MNXR123451.
- NADP + Chlorophyllide <=> NADPH + H+ + Protochlorophyllide in the cytosol. Chlorophyllide-a:NADP+ 7,8-oxidoreductase (EC 1.3.1.33), no gene assigned. Rhea 11135; KEGG R03845; MetaNetX MNXR108471.
- ATP + H+ + Cobinamide => Triphosphate + Adenosyl cobinamide in the cytosol. ATP:cobinamide Cobeta-adenosyltransferase (EC 2.5.1.17), no gene assigned. Rhea 14728; KEGG R07268; MetaNetX MNXR110951, MNXR134792.
- ATP + Adenosyl cobinamide => ADP + H+ + Adenosyl cobinamide phosphate in the cytosol. Adenosyl cobinamide kinase (EC 2.7.1.156), no gene assigned. Rhea 15772, 15770; KEGG R05221; MetaNetX MNXR95465.
- GTP + Adenosyl cobinamide phosphate => PPi + H+ + Adenosylcobinamide-GDP in the cytosol. Adenosyl cobinamide phosphate guanyltransferase (EC 2.7.7.62), no gene assigned. Rhea 22715; KEGG R05222; MetaNetX MNXR95216.
- alpha-Ribazole + Adenosylcobinamide-GDP <=> H+ + GMP + Calomide in the cytosol. Adenosylcobalamin 5'-phosphate synthase (EC 2.7.8.26), no gene assigned. Rhea 16052; KEGG R05223; MetaNetX MNXR125857.
- GTP + Adenosyl cobinamide => GDP + H+ + Adenosyl cobinamide phosphate in the cytosol. rxn04413 (EC 2.7.1.156), no gene assigned. Rhea 15766, 15768; KEGG R06558; MetaNetX MNXR110348.
- Nicotinate ribonucleotide + Dimethylbenzimidazole <=> H+ + Niacin + alpha-Ribazole 5'-phosphate in the cytosol. Nicotinate-nucleotide:dimethylbenzimidazole phospho-D-ribosyltransferase (EC 2.4.2.21), no gene assigned. Rhea 11197, 11199; KEGG R04148; MetaNetX MNXR139254, MNXR101979.
- H2O + alpha-Ribazole 5'-phosphate => Phosphate + alpha-Ribazole in the cytosol. alpha-ribazole 5-phosphate phosphatase (EC 3.1.3.73), no gene assigned. Rhea 30370, 24459; KEGG R04594; MetaNetX MNXR104116.
- NADPH + H+ + Divinyl chlorophyllide a <=> NADP + Chlorophyllide in the cytosol. chlorophyllide-a:NADP+ oxidoreductase (EC 1.3.1.75), no gene assigned. Rhea 14452; KEGG R06272; MetaNetX MNXR110103.
- H+ + Chlorophyllide + Phytyl diphosphate => PPi + Chlorophyll a in the cytosol. chlorophyllide-a:phytyl-diphosphate phytyltransferase (EC 2.5.1.62), no gene assigned. Rhea 17320; KEGG R06284; MetaNetX MNXR96676, MNXR110108.
- 4 H+ + UroporphyrinogenI => 4 CO2 + CoproporphyrinogenI in the cytosol. Uroporphyrinogen I carboxy-lyase (EC 4.1.1.37), no gene assigned. Rhea 31242; KEGG R04972; MetaNetX MNXR105141.
- H2O + ATP + Co2+ + Hydrogenobyrinate diamide => ADP + Phosphate + 2 H+ + Cob(II)yrinate diamide in the cytosol. hydrogenobyrinic-acid-a,c-diamide:cobalt cobalt-ligase (ADP-forming) (EC 6.6.1.2), no gene assigned. Rhea 15342, 15344; KEGG R05227; MetaNetX MNXR142062, MNXR138179.
- H+ + L-Threonine phosphate => CO2 + (R)-1-Aminopropan-2-yl phosphate in the cytosol. L-threonine-O-3-phosphate carboxy-lyase (EC 4.1.1.81), no gene assigned. Rhea 11495, 11493; KEGG R06530; MetaNetX MNXR104843.
- ATP + (R)-1-Aminopropan-2-yl phosphate + Adenosylcobyric acid => ADP + Phosphate + H+ + Adenosyl cobinamide phosphate in the cytosol. adenosylcobyric acid:(R)-1-aminopropan-2-yl phosphate ligase (EC 6.3.1.10), no gene assigned. Rhea 21899, 21897; KEGG R06529; MetaNetX MNXR95439.
- ATP + H+ + Cob(I)yrinate diamide => Triphosphate + Adenosyl cobyrinate diamide in the cytosol. ATP:cob(I)yrinic acid-a,c-diamide Cobeta-adenosyltransferase (EC 2.5.1.17), no gene assigned. Rhea 11531; KEGG R05220; MetaNetX MNXR109401, MNXR134526.
- 4 H2O + 4 ATP + 4 L-Glutamine + Adenosyl cobyrinate diamide => 4 ADP + 4 Phosphate + 4 L-Glutamate + 4 H+ + Adenosylcobyric acid in the cytosol. adenosylcobyric acid synthase (glutamine-hydrolysing) (EC 6.3.5.10), no gene assigned. Rhea 23259; KEGG R05225; MetaNetX MNXR95441, MNXR109403.
- ATP + 1-Aminopropan-2-ol + Adenosylcobyric acid => ADP + Phosphate + H+ + Adenosyl cobinamide in the cytosol. adenosylcobyric acid:(R)-1-aminopropan-2-ol ligase (ADP-forming) (EC 6.3.1.10), no gene assigned. Rhea 12575; KEGG R07302; MetaNetX MNXR138015, MNXR95438.
- ATP + Cbl => Calomide + Triphosphate in the cytosol. ATP:cob(I)alamin Co-beta-adenosyltransferase (EC 2.5.1.17), no gene assigned. Rhea 28674; KEGG R01492; MetaNetX MNXR126347, MNXR141889.
- Precorrin 2 + NAD => Sirohydrochlorin + 2 H+ + NADH in the cytosol. S-Adenosyl-L-methionine:uroporphyrin-III C-methyltransferase (EC 1.3.1.76), no gene assigned. Rhea 15616; KEGG R03947; MetaNetX MNXR104373.
- Co2+ + Sirohydrochlorin <=> 2 H+ + Cobalt-precorrin 2 in the cytosol. sirohydrochlorin cobalt-lyase (EC 4.99.1.3), no gene assigned. Rhea 15896; KEGG R05807; MetaNetX MNXR109851, MNXR134594.
- Fe2+ + Sirohydrochlorin => 2 H+ + Siroheme in the cytosol. S-Adenosyl-L-methionine:uroporphyrin-III C-methyltransferase (EC 4.99.1.4), no gene assigned. Rhea 24361, 24363; KEGG R02864; MetaNetX MNXR104375.

Subsystem: Porphyrin and chlorophyll metabolism